ZNF815P (Homo sapiens): relations recorded in Comparative Toxicogenomics Database

ZNF815P is affected by S-(1,2-dichlorovinyl)-L-cysteine [PMID 35811015]; benzo[e]pyrene [PMID 30157460]; butanal [PMID 26079696]; cisplatin [PMID 27392435]; lipopolysaccharide [PMID 35811015]; methapyrilene [PMID 30157460]; propanal [PMID 26079696].